Possible Drosophila melanogaster genes, matched automatically to the figure's text: hp, AMPKalpha, Sumo, On, Usp2, Cdk5, ac, Tip60, per, tim, Cipc, Off, cry, Sirt1
Possible Homo sapiens genes, matched automatically to the figure's text: HP, ZDHHC5, PALM, OGT, BMAL1, USP2, GSK3B, CDK5, CLOCK, DBT, CIPC, PER2, SIRT1

Caption: Post‐translational modification (PTM)–mediated regulation of positive elements in mammals and flies. (A) During the daytime (ZT0‐12) in mammals, newly synthesized BMAL1 and CLOCK translocate into the nucleus, facilitated by casein kinase 2α (CK2α) for BMAL1 and by protein kinase C α/γ (PKCα/γ) for CLOCK. In the nucleus, the degradation of these positive elements is coupled with their transcriptional activation. Glycogen synthase kinase 3β (GSK3β) and SUMOylation promote BMAL1 degradation through the ubiquitin–proteasome pathway, whereas ubiquitin‐specific protease 2 (USP2), S‐nitrosylation, and O‐GlcNAcylation stabilize BMAL1. For CLOCK, GSK3β and cyclin‐dependent kinase 5 (CDK5) trigger its degradation, while O‐GlcNAcylation and S‐palmitoylation counteract this process. During the night (ZT12‐24), the PER/CRY complex enters the nucleus and inhibits BMAL1/CLOCK activity. PER2 recruits CK1δ and CK2 to phosphorylate CLOCK, thereby displacing the BMAL1/CLOCK complex from DNA, whereas CRY attenuates BMAL1 function by suppressing its phosphorylation and destabilizing the heterodimer. In addition, mitogen‐activated protein kinase (MAPK)‐mediated phosphorylation of BMAL1 inhibits its activity. BMAL1 acetylation, regulated by CLOCK, TIP60, and SIRT1, exerts dual effects by recruiting distinct protein complexes during the day and night. In Drosophila, dCLK and dCYC form heterodimers that translocate into the nucleus. dCLK is stabilized through CK2α‐ and AMP‐activated protein kinase α (AMPKα)‐mediated phosphorylation and by the deubiquitinase USP8, whereas phosphorylation at sites targeted by Circadian trip (CTRIP) and protein phosphatase 2A (PP2A) promotes its degradation. At night, the dPER‐DBT complex brings in CK1α to phosphorylate dCLK and disrupt its DNA binding
Paper: Post‐Translational Modifications in Animal Circadian Clocks. Xianhui Liu, et al. Adv Sci (Weinh). 2026 Mar;13(16). PMC13042505, F2
Pathway figure: Post‐translational modification (PTM)–mediated regulation of positive elements in mammals and flies
